Organism: Homo sapiens

Subunits:
Mitogen-activated protein kinase kinase kinase 11 (MAP3K11, UniProt Q16584), EC 2.7.11.25. Activates the JUN N-terminal pathway. Required for serum-stimulated cell proliferation and for mitogen and cytokine activation of MAPK14 (p38), MAPK3 (ERK) and MAPK8 (JNK1). Plays a role in mitogen-stimulated phosphorylation and activation of BRAF, but does not phosphorylate BRAF directly. Influences microtubule organization during the cell cycle
Putative E3 ubiquitin-protein ligase SH3RF1 (SH3RF1, UniProt Q7Z6J0), EC 6.3.2.-. Might act as an E3 ubiquitin-protein ligase, or as part of E3 complex, which accepts ubiquitin from specific E2 ubiquitin- conjugating enzymes such as UBE2D1 or UBE2N and then transfers it to substrates. In the absence of an external substrate, it can catalyze self-ubiquitination

Enzyme or complex: POSH-MLK3 complex